Regulator: MTMR3
Type: protein
Organism: Homo sapiens
Identifier: Q13615
Protein name: Phosphatidylinositol-3,5-bisphosphate 3-phosphatase MTMR3

Targets:
MTMR3 down-regulates the activity of MTOR; target in mTORC1. PMID 26787466
MTMR3 down-regulates the activity of mTORC1 (complex). PMID 26787466
MTMR3 up-regulates the quantity of 1-phosphatidyl-1D-myo-inositol(1-) (small molecule) by chemical modification. PMID 18429927
MTMR3 down-regulates the quantity of 1-phosphatidyl-1D-myo-inositol 3-phosphate(3-) (small molecule) by chemical modification. PMID 18429927